voy (ZFIN:ZDB-GENE-070117-2458)
GO-CAM causal activity model. Organism: Danio rerio.

Annotated activities:
- ZDB-GENE-070117-2458 acts causally upstream of or within ventricular system development [mutant phenotype: PMID 9007242]
- ZDB-GENE-070117-2458 acts causally upstream of or within central nervous system maturation [mutant phenotype: PMID 9007242]